Nephrotic syndrome
Organism: Homo sapiens. WikiPathways WP4758.
Classified as: kidney disease; disease pathway; glomerular visceral epithelial cell

This annotated list collects genes that have been associated with familial and sporadic nephrotic syndrome in humans. The list was presented in PMID: 25667580


Also drawn, without a connecting line: NPHS1; WT1; ACTN4; NPHS2; LMX1B; MYH9; CD2AP; SMARCAL1; INF2; PLCE1; E2F3; SYNPO; TRPC6; NXF5; MYO1E; PTPRO; PAX2; ARHGAP24; WDR73; ARHGDIA; ANLN; EMP2; COQ2; CUBN; COQ6; LAMB2; GPC5; COQ8B; ITGB4; PODXL; ZMPSTE24; ITGA3; TTC21B; PDSS2; LMNA; CLTA4 (CTLA4); APOL1; CYP11B2; COL4A3; MT-TL1 (TRNL1); COL4A4; MT-TI (TRNI); COL4A5; TRN-GTT4-1; CD151; PMM2; YARS1; ALG1; SCARB2

Genes and proteins (49): WT1, LMX1B, SMARCAL1, E2F3, NXF5, PAX2, WDR73, LAMB2, ITGB4, ITGA3, LMNA, COL4A3, COL4A4, COL4A5, CD151, NPHS1, NPHS2, CD2AP, PLCE1, TRPC6, PTPRO, TRNL1, TRNI, COQ8B, ZMPSTE24, PDSS2, CYP11B2, COQ2, COQ6, TRN-GTT4-1, YARS1, ACTN4, MYH9, INF2, SYNPO, MYO1E, ARHGAP24, ARHGDIA, ANLN, EMP2, CUBN, GPC5, PODXL, TTC21B, CTLA4, APOL1, PMM2, ALG1, SCARB2

Diagram labels: Slit diaphragm; Nuclear; Actin cytoskeleton & signaling; Mitochondrial; Glomerular basement membrane; Other
References:
- Bierzynska A et al. (2014) Genes and podocytes - new insights into mechanisms of podocytopathy. Front Endocrinol (Lausanne). PMID 25667580